lipopolysaccharide heptosyltransferase I
Rhea reaction RHEA:74067

Enzyme classification: EC 2.4.99.23, lipopolysaccharide heptosyltransferase I
Equation: an alpha-Kdo-(2->4)-alpha-Kdo-(2->6)-lipid A + ADP-L-glycero-beta-D-manno-heptose = an L-alpha-D-Hep-(1->5)-[alpha-Kdo-(2->4)]-alpha-Kdo-(2->6)-lipid A + ADP + H(+)
Participants:
- an alpha-Kdo-(2->4)-alpha-Kdo-(2->6)-lipid A [an α-Kdo-(2→4)-α-Kdo-(2→6)-lipid A(6−)]: CHEBI:176431; formula C42H54N2O39P2R6, charge -6; SMILES *C(=O)O[C@H](*)CC(=O)N[C@H]1[C@H](OC[C@H]2O[C@H](OP(=O)([O-])[O-])[C@H](NC(=O)C[C@@H](*)O)[C@@H](OC(=O)C[C@@H](*)O)[C@@H]2O)O[C@H](CO[C@]2(C(=O)[O-])C[C@@H](O[C@]3(C(=O)[O-])C[C@@H](O)[C@@H](O)[C@@H]([C@H](O)CO)O3)[C@@H](O)[C@@H]([C@H](O)CO)O2)[C@@H](OP(=O)([O-])[O-])[C@@H]1OC(=O)C[C@@H](*)OC(*)=O
- ADP-L-glycero-beta-D-manno-heptose [ADP-L-glycero-β-D-manno-heptose(2−)]: CHEBI:61506; formula C17H25N5O16P2, charge -2; SMILES Nc1ncnc2c1ncn2[C@@H]1O[C@H](COP(=O)([O-])OP(=O)([O-])O[C@@H]2O[C@H]([C@@H](O)CO)[C@@H](O)[C@H](O)[C@@H]2O)[C@@H](O)[C@H]1O
- an L-alpha-D-Hep-(1->5)-[alpha-Kdo-(2->4)]-alpha-Kdo-(2->6)-lipid A [an L-α-D-Hep-(1→5)-[α-Kdo-(2→4)]-α-Kdo-(2→6)-lipid A(6−)]: CHEBI:193068; formula C49H66N2O45P2R6, charge -6; SMILES *C(=O)O[C@H](*)CC(=O)N[C@H]1[C@H](OC[C@H]2O[C@H](OP(=O)([O-])[O-])[C@H](NC(=O)C[C@@H](*)O)[C@@H](OC(=O)C[C@@H](*)O)[C@@H]2O)O[C@H](CO[C@]2(C(=O)[O-])C[C@@H](O[C@]3(C(=O)[O-])C[C@@H](O)[C@@H](O)[C@@H]([C@H](O)CO)O3)[C@@H](O[C@H]3O[C@H]([C@@H](O)CO)[C@@H](O)[C@H](O)[C@@H]3O)[C@@H]([C@H](O)CO)O2)[C@@H](OP(=O)([O-])[O-])[C@@H]1OC(=O)C[C@@H](*)OC(*)=O
- ADP [ADP(3−)]: CHEBI:456216; formula C10H12N5O10P2, charge -3; SMILES Nc1ncnc2c1ncn2[C@@H]1O[C@H](COP(=O)([O-])OP(=O)([O-])[O-])[C@@H](O)[C@H]1O
- H(+) [hydron]: CHEBI:15378; formula H, charge 1; SMILES [H+]
Reaction SMILES (left to right): *C(=O)O[C@H](*)CC(=O)N[C@H]1[C@H](OC[C@H]2O[C@H](OP(=O)([O-])[O-])[C@H](NC(=O)C[C@@H](*)O)[C@@H](OC(=O)C[C@@H](*)O)[C@@H]2O)O[C@H](CO[C@]2(C(=O)[O-])C[C@@H](O[C@]3(C(=O)[O-])C[C@@H](O)[C@@H](O)[C@@H]([C@H](O)CO)O3)[C@@H](O)[C@@H]([C@H](O)CO)O2)[C@@H](OP(=O)([O-])[O-])[C@@H]1OC(=O)C[C@@H](*)OC(*)=O.[H][C@]1([C@@H](O)CO)O[C@@H](OP(=O)([O-])OP(=O)([O-])OC[C@H]2O[C@@H](N3C=NC4=C(N)N=CN=C43)[C@H](O)[C@@H]2O)[C@@H](O)[C@@H](O)[C@@H]1O>>*C(=O)O[C@H](*)CC(=O)N[C@H]1[C@H](OC[C@H]2O[C@H](OP(=O)([O-])[O-])[C@H](NC(=O)C[C@@H](*)O)[C@@H](OC(=O)C[C@@H](*)O)[C@@H]2O)O[C@H](CO[C@]2(C(=O)[O-])C[C@@H](O[C@]3(C(=O)[O-])C[C@@H](O)[C@@H](O)[C@@]([H])([C@H](O)CO)O3)[C@@H](O[C@H]3O[C@]([H])([C@@H](O)CO)[C@@H](O)[C@H](O)[C@@H]3O)[C@@]([H])([C@H](O)CO)O2)[C@@H](OP(=O)([O-])[O-])[C@@H]1OC(=O)C[C@@H](*)OC(*)=O.NC1=NC=NC2=C1N=CN2[C@@H]1O[C@H](COP(=O)([O-])OP(=O)([O-])[O-])[C@@H](O)[C@H]1O.[H+]
Status: approved, chemically balanced.
Cross-references: MetaCyc RXN-22476; KEGG R13003
General form of 1 reaction(s):
- alpha-Kdo-(2->4)-alpha-Kdo-(2->6)-lipid A (E. coli) + ADP-L-glycero-beta-D-manno-heptose = L-alpha-D-Hep-(1->5)-[alpha-Kdo-(2->4)]-alpha-Kdo-(2->6)-lipid A (E. coli) + ADP + H(+) (RHEA:28402)

Enzymes curated in Swiss-Prot (5 proteins, 5 organisms):
- Escherichia coli (strain K12): waaC, Lipopolysaccharide heptosyltransferase 1 (P24173; experimental; PMID:11054112, PMID:11717579, PMID:9446588)
- Escherichia coli O18:K1:H7 (strain RS218 / NMEC): waaC, Lipopolysaccharide heptosyltransferase 1 (P0DX54; experimental; PMID:16963083)
- Campylobacter coli: waaC, Lipopolysaccharide heptosyltransferase 1 (O87333; by similarity)
- Pseudomonas aeruginosa (strain ATCC 15692 / DSM 22644 / CIP 104116 / JCM 14847 / LMG 12228 / 1C / PRS 101 / PAO1): waaC, Lipopolysaccharide heptosyltransferase 1 (Q9HUF5; by similarity)
- Salmonella typhimurium (strain LT2 / SGSC1412 / ATCC 700720): waaC, Lipopolysaccharide heptosyltransferase 1 (P26469; curator inference; PMID:1527014)

Literature: PMID:16963083, PMID:11717579, PMID:9446588
